baicalin
Mus musculus, Comparative Toxicogenomics Database, MeSH C038044

Baicalin results in decreased expression of protein:
- Hnf1a, Hnf4a (PMID 32687838)

Baicalin results in increased activity of protein:
- Ahr (PMID 17869316)

Baicalin results in increased expression of mRNA:
- Cyp1a2 (PMID 26204831)

Baicalin results in increased expression of protein:
- Cyp1a2 (PMID 26204831)

Interactions in context:
- [Acetylcysteine co-treated with baicalin] inhibits the reaction [Cadmium Chloride results in increased expression of ACTA2 protein] (PMID 38241915)
- baicalin inhibits the reaction [1-Methyl-4-phenyl-1,2,3,6-tetrahydropyridine results in increased expression of AIF1 protein] (PMID 38016618)
- baicalin inhibits the reaction [Arsenic Trioxide results in decreased expression of ALB protein] (PMID 35088608)
- Acetylcysteine promotes the reaction [baicalin inhibits the reaction [Cadmium Chloride results in increased secretion of ALPL protein]] (PMID 38241915)
- baicalin inhibits the reaction [Cadmium Chloride results in increased secretion of ALPL protein] (PMID 38241915)
- baicalin inhibits the reaction [Arsenic Trioxide results in increased expression of BAX mRNA] (PMID 35088608)
- baicalin inhibits the reaction [Arsenic Trioxide results in increased expression of BAX protein] (PMID 34333357, 35088608)
- baicalin inhibits the reaction [Gentamicins results in increased expression of BAX mRNA] (PMID 31021006)
- baicalin inhibits the reaction [Gentamicins results in increased expression of BAX protein] (PMID 31021006)
- baicalin inhibits the reaction [Arsenic Trioxide results in decreased expression of BCL2 mRNA] (PMID 35088608)
- baicalin inhibits the reaction [Arsenic Trioxide results in decreased expression of BCL2 protein] (PMID 34333357, 35088608)
- baicalin inhibits the reaction [Gentamicins results in decreased expression of BCL2 mRNA] (PMID 31021006)
- baicalin inhibits the reaction [Gentamicins results in decreased expression of BCL2 protein] (PMID 31021006)
- [Acetylcysteine co-treated with baicalin] inhibits the reaction [Cadmium Chloride results in increased cleavage of CASP1 protein] (PMID 38241915)
- baicalin inhibits the reaction [1-Methyl-4-phenyl-1,2,3,6-tetrahydropyridine results in increased expression of CASP1 protein] (PMID 38016618)
- baicalin inhibits the reaction [[1-Methyl-4-phenylpyridinium co-treated with SNCA protein] results in increased expression of CASP1 protein] (PMID 38016618)
- NFE2L2 protein affects the reaction [baicalin inhibits the reaction [[1-Methyl-4-phenylpyridinium co-treated with SNCA protein] results in increased expression of CASP1 protein]] (PMID 38016618)
- baicalin inhibits the reaction [Arsenic Trioxide results in increased expression of CASP3 mRNA] (PMID 35088608)
- baicalin inhibits the reaction [Arsenic Trioxide results in increased expression of CASP3 protein] (PMID 34333357, 35088608)
- baicalin inhibits the reaction [Gentamicins results in increased cleavage of CASP3 protein] (PMID 31021006)
- baicalin inhibits the reaction [Arsenic Trioxide results in decreased activity of CAT protein] (PMID 34333357, 35088608)
- [Acetylcysteine co-treated with baicalin] inhibits the reaction [Cadmium Chloride results in decreased expression of CHKA protein] (PMID 38241915)
- Acetylcholine promotes the reaction [baicalin inhibits the reaction [Cadmium Chloride results in increased expression of COL4A1 protein]] (PMID 38241915)
- baicalin inhibits the reaction [Cadmium Chloride results in increased expression of COL4A1 protein] (PMID 38241915)
- Resveratrol inhibits the reaction [baicalin results in increased expression of CYP1A2 mRNA] (PMID 26204831)
- Resveratrol inhibits the reaction [baicalin results in increased expression of CYP1A2 protein] (PMID 26204831)
- baicalin inhibits the reaction [Palmitic Acid results in increased phosphorylation of ERN1 protein] (PMID 29031535)
- baicalin promotes the reaction [Acetylcysteine inhibits the reaction [Cadmium Chloride results in increased secretion of GOT1 protein]] (PMID 38241915)
- [Acetylcysteine co-treated with baicalin] inhibits the reaction [Cadmium Chloride results in increased secretion of GPT protein] (PMID 38241915)
- baicalin inhibits the reaction [Arsenic Trioxide results in increased activity of GPT protein] (PMID 35088608)
- [baicalin co-treated with 1-Methyl-4-phenylpyridinium co-treated with SNCA protein] results in increased expression of HMOX1 protein (PMID 38016618)
- baicalin inhibits the reaction [1-Methyl-4-phenyl-1,2,3,6-tetrahydropyridine results in decreased expression of HMOX1 protein] (PMID 38016618)
- baicalin promotes the reaction [Carbon Tetrachloride results in increased expression of HMOX1 mRNA] (PMID 18187930)
- baicalin promotes the reaction [Carbon Tetrachloride results in increased expression of HMOX1 protein] (PMID 18187930)
- NFE2L2 protein affects the reaction [[baicalin co-treated with 1-Methyl-4-phenylpyridinium co-treated with SNCA protein] results in increased expression of HMOX1 protein] (PMID 38016618)
- baicalin promotes the reaction [Acetylcysteine inhibits the reaction [Cadmium Chloride results in increased secretion of IL1 protein]] (PMID 38241915)
- baicalin promotes the reaction [Acetylcysteine inhibits the reaction [Cadmium Chloride results in increased secretion of IL18 protein]] (PMID 38241915)
- baicalin inhibits the reaction [1-Methyl-4-phenyl-1,2,3,6-tetrahydropyridine results in increased expression of IL1B mRNA] (PMID 38016618)
- baicalin inhibits the reaction [1-Methyl-4-phenyl-1,2,3,6-tetrahydropyridine results in increased expression of IL1B protein] (PMID 38016618)
- baicalin inhibits the reaction [[1-Methyl-4-phenylpyridinium co-treated with SNCA protein] results in increased expression of IL1B mRNA] (PMID 38016618)
- baicalin inhibits the reaction [[1-Methyl-4-phenylpyridinium co-treated with SNCA protein] results in increased expression of IL1B protein] (PMID 38016618)
- baicalin inhibits the reaction [Arsenic Trioxide results in increased expression of IL1B protein] (PMID 35088608)
- baicalin inhibits the reaction [Palmitic Acid results in increased secretion of IL1B protein] (PMID 29031535)
- NFE2L2 protein affects the reaction [baicalin inhibits the reaction [[1-Methyl-4-phenylpyridinium co-treated with SNCA protein] results in increased expression of IL1B protein]] (PMID 38016618)
- baicalin inhibits the reaction [1-Methyl-4-phenyl-1,2,3,6-tetrahydropyridine results in increased expression of IL6 mRNA] (PMID 38016618)
- baicalin inhibits the reaction [[1-Methyl-4-phenylpyridinium co-treated with SNCA protein] results in increased expression of IL6 mRNA] (PMID 38016618)
- baicalin inhibits the reaction [Arsenic Trioxide results in increased expression of IL6 protein] (PMID 34333357, 35088608)
- baicalin inhibits the reaction [Palmitic Acid results in increased secretion of IL6 protein] (PMID 29031535)
- baicalin promotes the reaction [Acetylcysteine inhibits the reaction [Cadmium Chloride results in increased secretion of IL6 protein]] (PMID 38241915)
- baicalin promotes the reaction [Arsenic Trioxide results in increased phosphorylation of JAK2 protein] (PMID 35088608)
- baicalin inhibits the reaction [1-Methyl-4-phenyl-1,2,3,6-tetrahydropyridine results in increased expression of KEAP1 protein] (PMID 38016618)
- baicalin promotes the reaction [[1-Methyl-4-phenylpyridinium co-treated with SNCA protein] results in decreased expression of KEAP1 protein] (PMID 38016618)
- [baicalin co-treated with 1-Methyl-4-phenylpyridinium co-treated with SNCA protein] affects the localization of NFE2L2 protein (PMID 38016618)
- baicalin inhibits the reaction [1-Methyl-4-phenyl-1,2,3,6-tetrahydropyridine results in decreased expression of NFE2L2 protein] (PMID 38016618)
- baicalin inhibits the reaction [[benzyloxycarbonylleucyl-leucyl-leucine aldehyde co-treated with 1-Methyl-4-phenylpyridinium co-treated with SNCA protein] results in increased ubiquitination of NFE2L2 protein] (PMID 38016618)
- baicalin promotes the reaction [[1-Methyl-4-phenylpyridinium co-treated with SNCA protein] results in increased expression of NFE2L2 protein] (PMID 38016618)
- baicalin promotes the reaction [[benzyloxycarbonylleucyl-leucyl-leucine aldehyde co-treated with 1-Methyl-4-phenylpyridinium co-treated with SNCA protein] results in increased expression of NFE2L2 protein] (PMID 38016618)
- NFE2L2 protein affects the reaction [baicalin inhibits the reaction [[1-Methyl-4-phenylpyridinium co-treated with SNCA protein] results in increased expression of NLRP3 protein]] (PMID 38016618)
- NFE2L2 protein affects the reaction [baicalin inhibits the reaction [[1-Methyl-4-phenylpyridinium co-treated with SNCA protein] results in increased expression of PYCARD protein]] (PMID 38016618)
- NFE2L2 protein affects the reaction [baicalin inhibits the reaction [[1-Methyl-4-phenylpyridinium co-treated with SNCA protein] results in increased phosphorylation of RELA protein]] (PMID 38016618)
- [Acetylcysteine co-treated with baicalin] inhibits the reaction [Cadmium Chloride results in increased expression of NLRP3 protein] (PMID 38241915)
- baicalin inhibits the reaction [1-Methyl-4-phenyl-1,2,3,6-tetrahydropyridine results in increased expression of NLRP3 protein] (PMID 38016618)
- baicalin inhibits the reaction [[1-Methyl-4-phenylpyridinium co-treated with SNCA protein] results in increased expression of NLRP3 protein] (PMID 38016618)
- baicalin inhibits the reaction [Palmitic Acid results in increased expression of NLRP3 protein] (PMID 29031535)
- baicalin inhibits the reaction [Carbon Tetrachloride results in increased expression of NOS2 mRNA] (PMID 18187930)
- baicalin inhibits the reaction [Carbon Tetrachloride results in increased expression of NOS2 protein] (PMID 18187930)
- [Acetylcysteine co-treated with baicalin] inhibits the reaction [Cadmium Chloride results in increased expression of PYCARD protein] (PMID 38241915)
- baicalin inhibits the reaction [1-Methyl-4-phenyl-1,2,3,6-tetrahydropyridine results in increased expression of PYCARD protein] (PMID 38016618)
- baicalin inhibits the reaction [[1-Methyl-4-phenylpyridinium co-treated with SNCA protein] results in increased expression of PYCARD protein] (PMID 38016618)
- baicalin inhibits the reaction [1-Methyl-4-phenyl-1,2,3,6-tetrahydropyridine results in increased phosphorylation of RELA protein] (PMID 38016618)
- baicalin inhibits the reaction [[1-Methyl-4-phenylpyridinium co-treated with SNCA protein] results in increased phosphorylation of RELA protein] (PMID 38016618)
- baicalin inhibits the reaction [Arsenic Trioxide results in increased expression of and results in increased phosphorylation of RELA protein] (PMID 34333357)
- baicalin inhibits the reaction [[1-Methyl-4-phenylpyridinium co-treated with SNCA protein] results in increased expression of TNF mRNA] (PMID 38016618)
- baicalin promotes the reaction [Arsenic Trioxide results in increased phosphorylation of STAT3 protein] (PMID 35088608)
- [Acetylcysteine co-treated with baicalin] inhibits the reaction [Cadmium Chloride results in decreased expression of TFAM protein] (PMID 38241915)
- [Acetylcysteine co-treated with baicalin] inhibits the reaction [Cadmium Chloride results in increased expression of TGFB1 protein] (PMID 38241915)
- baicalin inhibits the reaction [1-Methyl-4-phenyl-1,2,3,6-tetrahydropyridine results in increased expression of TH protein] (PMID 38016618)
- baicalin inhibits the reaction [Arsenic Trioxide results in increased expression of TLR4 protein] (PMID 34333357)
- baicalin inhibits the reaction [1-Methyl-4-phenyl-1,2,3,6-tetrahydropyridine results in increased expression of TNF mRNA] (PMID 38016618)
- baicalin inhibits the reaction [Arsenic Trioxide results in increased expression of TNF protein] (PMID 34333357, 35088608)
- baicalin inhibits the reaction [Carbon Tetrachloride results in increased expression of TNF mRNA] (PMID 18187930)
- baicalin inhibits the reaction [Carbon Tetrachloride results in increased expression of TNF protein] (PMID 18187930)
- baicalin promotes the reaction [Acetylcysteine inhibits the reaction [Cadmium Chloride results in increased secretion of TNF protein]] (PMID 38241915)
- baicalin inhibits the reaction [Palmitic Acid results in increased expression of TXNIP protein] (PMID 29031535)
- dorsomorphin inhibits the reaction [baicalin inhibits the reaction [Palmitic Acid results in increased expression of TXNIP protein]] (PMID 29031535)
- baicalin inhibits the reaction [[Biological Products co-treated with potassium oxonate] results in increased activity of XDH protein] (PMID 34044073)

Effects on cell and tissue processes:
- baicalin inhibits the reaction [Arsenic Trioxide results in increased alkaline phosphatase activity], in Serum (PMID 35088608)
- baicalin inhibits the reaction [Arsenic Trioxide results in increased apoptotic process], in Myocardium (PMID 34333357)
- baicalin inhibits the reaction [Arsenic Trioxide results in increased apoptotic process], in Liver (PMID 35088608)
- baicalin inhibits the reaction [Hydrogen Peroxide results in increased apoptotic process], in Liver, Cell Line (PMID 29031535)
- baicalin inhibits the reaction [Palmitic Acid results in increased apoptotic process], in Liver, Cell Line (PMID 29031535)
- baicalin inhibits the reaction [Hydrogen Peroxide results in decreased cell growth], in Liver, Cell Line (PMID 29031535)
- baicalin inhibits the reaction [Palmitic Acid results in decreased cell growth], in Liver, Cell Line (PMID 29031535)
- baicalin promotes the reaction [Acetylcysteine inhibits the reaction [Cadmium Chloride affects choline metabolic process]], in Liver (PMID 38241915)
- baicalin inhibits the reaction [Arsenic Trioxide results in increased creatine kinase activity], in Serum (PMID 34333357)
- baicalin inhibits the reaction [aristolochic acid I results in decreased creatinine metabolic process], in Serum (PMID 26204831)
- baicalin inhibits the reaction [[aristolochic acid I results in decreased creatinine metabolic process] which results in increased abundance of Creatinine], in Serum (PMID 26204831)
- baicalin inhibits the reaction [[Biological Products co-treated with potassium oxonate] results in decreased creatinine metabolic process], in Serum (PMID 34044073)
- baicalin inhibits the reaction [[[Biological Products co-treated with potassium oxonate] results in decreased creatinine metabolic process] which results in increased abundance of Creatinine], in Serum (PMID 34044073)
- baicalin inhibits the reaction [[1-Methyl-4-phenyl-1,2,3,6-tetrahydropyridine results in increased detection of oxidative stress] which results in increased abundance of Malondialdehyde], in Substantia Nigra (PMID 38016618)
- baicalin inhibits the reaction [[1-Methyl-4-phenyl-1,2,3,6-tetrahydropyridine results in increased detection of oxidative stress] which results in increased abundance of Nitric Oxide], in Substantia Nigra (PMID 38016618)
- baicalin inhibits the reaction [[[1-Methyl-4-phenylpyridinium co-treated with SNCA protein] results in increased detection of oxidative stress] which results in increased abundance of Malondialdehyde], in Microglia, Cell Line, Transformed (PMID 38016618)
- baicalin inhibits the reaction [[[1-Methyl-4-phenylpyridinium co-treated with SNCA protein] results in increased detection of oxidative stress] which results in increased abundance of Nitric Oxide], in Microglia, Cell Line, Transformed (PMID 38016618)
- baicalin inhibits the reaction [[[1-Methyl-4-phenylpyridinium co-treated with SNCA protein] results in increased detection of oxidative stress] which results in increased abundance of Reactive Oxygen Species], in Microglia, Cell Line, Transformed, Intracellular Space (PMID 38016618)
- baicalin inhibits the reaction [[Arsenic Trioxide results in increased detection of oxidative stress] which results in decreased abundance of Glutathione], in Serum (PMID 35088608)
- baicalin inhibits the reaction [[Arsenic Trioxide results in increased detection of oxidative stress] which results in decreased superoxide dismutase activity], in Serum (PMID 35088608)
- baicalin inhibits the reaction [[Arsenic Trioxide results in increased detection of oxidative stress] which results in increased abundance of Malondialdehyde], in Serum (PMID 35088608)
- NFE2L2 protein affects the reaction [baicalin inhibits the reaction [[[1-Methyl-4-phenylpyridinium co-treated with SNCA protein] results in increased detection of oxidative stress] which results in increased abundance of Malondialdehyde]], in Microglia, Cell Line, Transformed (PMID 38016618)
- NFE2L2 protein affects the reaction [baicalin inhibits the reaction [[[1-Methyl-4-phenylpyridinium co-treated with SNCA protein] results in increased detection of oxidative stress] which results in increased abundance of Nitric Oxide]], in Microglia, Cell Line, Transformed (PMID 38016618)
- NFE2L2 protein affects the reaction [baicalin inhibits the reaction [[[1-Methyl-4-phenylpyridinium co-treated with SNCA protein] results in increased detection of oxidative stress] which results in increased abundance of Reactive Oxygen Species]], in Microglia, Cell Line, Transformed, Intracellular Space (PMID 38016618)
- baicalin results in increased detoxification of arsenic-containing substance, in Liver (PMID 35088608)
- [baicalin results in increased detoxification of arsenic-containing substance] which results in decreased abundance of Arsenic, in Liver (PMID 35088608)
- baicalin inhibits the reaction [[1-Methyl-4-phenyl-1,2,3,6-tetrahydropyridine affects dopamine metabolic process] which results in decreased abundance of 3,4-Dihydroxyphenylacetic Acid], in Substantia Nigra (PMID 38016618)
- baicalin inhibits the reaction [[1-Methyl-4-phenyl-1,2,3,6-tetrahydropyridine affects dopamine metabolic process] which results in decreased abundance of Dopamine], in Substantia Nigra (PMID 38016618)
- baicalin inhibits the reaction [[1-Methyl-4-phenyl-1,2,3,6-tetrahydropyridine affects dopamine metabolic process] which results in decreased abundance of Homovanillic Acid], in Substantia Nigra (PMID 38016618)
- baicalin inhibits the reaction [[Arsenic Trioxide affects glutathione metabolic process] which results in decreased abundance of Glutathione], in Serum (PMID 34333357)
- baicalin inhibits the reaction [Arsenic Trioxide results in increased inflammatory response], in Liver (PMID 35088608)
- baicalin inhibits the reaction [Arsenic Trioxide results in increased lactate dehydrogenase activity], in Serum (PMID 34333357)
- [Acetylcysteine co-treated with baicalin] inhibits the reaction [Cadmium Chloride results in increased lactic acid secretion], in Blood, Serum, Liver, Hepatocytes, Cell Line (PMID 38241915)
- baicalin inhibits the reaction [Arsenic Trioxide results in increased L-aspartate:2-oxoglutarate aminotransferase activity], in Serum (PMID 35088608)
- baicalin inhibits the reaction [Arsenic Trioxide results in increased leukocyte migration involved in inflammatory response], in Heart (PMID 34333357)
- baicalin inhibits the reaction [[Arsenic Trioxide affects lipid oxidation] which results in increased abundance of Malondialdehyde], in Serum (PMID 34333357)
- baicalin inhibits the reaction [[Biological Products co-treated with potassium oxonate] results in increased lipid oxidation], in Kidney (PMID 34044073)
- baicalin inhibits the reaction [[[Biological Products co-treated with potassium oxonate] results in increased lipid oxidation] which results in increased abundance of Malondialdehyde], in Kidney (PMID 34044073)
- baicalin inhibits the reaction [Gentamicins affects metabolic process], in Organ of Corti, Cell Line (PMID 31021006)
- baicalin inhibits the reaction [[1-Methyl-4-phenylpyridinium co-treated with SNCA protein] results in increased microglial cell activation], in Microglia, Cell Line, Transformed (PMID 38016618)
- baicalin inhibits the reaction [Arsenic Trioxide results in decreased mitochondrion organization], in Heart, Mitochondria (PMID 34333357)
- baicalin inhibits the reaction [[Biological Products co-treated with potassium oxonate] results in increased negative regulation of superoxide dismutase activity], in Kidney (PMID 34044073)
- baicalin results in increased negative regulation of viral genome replication, in Serum (PMID 32687838)
- baicalin results in increased negative regulation of viral translation, in Serum (PMID 32687838)
- [baicalin results in increased negative regulation of viral translation] which results in decreased secretion of Hepatitis B Surface Antigens, in Serum (PMID 32687838)
- baicalin inhibits the reaction [Gentamicins results in increased positive regulation of apoptotic process], in Organ of Corti, Cell Line (PMID 31021006)
- baicalin inhibits the reaction [[Biological Products co-treated with potassium oxonate] results in increased positive regulation of cellular extravasation], in Kidney, Leukocytes (PMID 34044073)
- baicalin inhibits the reaction [Gentamicins results in increased positive regulation of mitochondrial depolarization], in Organ of Corti, Cell Line, Mitochondria (PMID 31021006)
- baicalin inhibits the reaction [[Biological Products co-treated with potassium oxonate] results in increased positive regulation of organ growth], in Kidney (PMID 34044073)
- baicalin inhibits the reaction [[Biological Products co-treated with potassium oxonate] results in increased positive regulation of organ growth], in Liver (PMID 34044073)
- baicalin inhibits the reaction [Gentamicins results in increased positive regulation of reactive oxygen species biosynthetic process], in Organ of Corti, Cell Line (PMID 31021006)
- baicalin inhibits the reaction [Palmitic Acid results in increased reactive oxygen species biosynthetic process], in Liver, Cell Line (PMID 29031535)
- baicalin inhibits the reaction [[Arsenic Trioxide results in increased reactive oxygen species metabolic process] which results in increased abundance of Reactive Oxygen Species], in Liver (PMID 35088608)
- baicalin promotes the reaction [[Arsenic Trioxide affects reactive oxygen species metabolic process] which results in increased abundance of Reactive Oxygen Species], in Heart (PMID 34333357)
- baicalin inhibits the reaction [1-Methyl-4-phenyl-1,2,3,6-tetrahydropyridine results in decreased superoxide dismutase activity], in Substantia Nigra (PMID 38016618)
- baicalin inhibits the reaction [[1-Methyl-4-phenylpyridinium co-treated with SNCA protein] results in decreased superoxide dismutase activity], in Microglia, Cell Line, Transformed (PMID 38016618)
- baicalin inhibits the reaction [Arsenic Trioxide results in decreased superoxide dismutase activity], in Serum (PMID 34333357)
- NFE2L2 protein affects the reaction [baicalin inhibits the reaction [[1-Methyl-4-phenylpyridinium co-treated with SNCA protein] results in decreased superoxide dismutase activity]], in Microglia, Cell Line, Transformed (PMID 38016618)
- baicalin inhibits the reaction [aristolochic acid I results in decreased urate metabolic process], in Serum (PMID 26204831)
- baicalin inhibits the reaction [[aristolochic acid I results in decreased urate metabolic process] which results in increased abundance of Urea], in Serum (PMID 26204831)
- baicalin inhibits the reaction [[Biological Products co-treated with potassium oxonate] results in decreased urate metabolic process], in Serum (PMID 34044073)
- baicalin inhibits the reaction [[Biological Products co-treated with potassium oxonate] results in decreased urate metabolic process], in Kidney Medulla (PMID 34044073)
- baicalin inhibits the reaction [[[Biological Products co-treated with potassium oxonate] results in decreased urate metabolic process] which results in increased abundance of Urea], in Serum (PMID 34044073)
- baicalin inhibits the reaction [[[Biological Products co-treated with potassium oxonate] results in decreased urate metabolic process] which results in increased abundance of Uric Acid], in Serum (PMID 34044073)
- baicalin inhibits the reaction [[[Biological Products co-treated with potassium oxonate] results in decreased urate metabolic process] which results in increased abundance of Uric Acid], in Kidney Medulla (PMID 34044073)
- baicalin results in decreased viral DNA genome replication, in Serum (PMID 32687838)
- baicalin results in increased xenobiotic metabolic process, in Liver (PMID 26204831)
- baicalin results in increased xenobiotic metabolic process, in Kidney (PMID 26204831)
- [baicalin results in increased xenobiotic metabolic process] which results in increased metabolism of aristolochic acid I, in Liver (PMID 26204831)
